Candidate Homo sapiens genes, from OCR of the figure and alias matching: PVR, TGM2, PPT1, MAVS, CASP4, STAT2, LY86, AQP1, OAS2, ZC3H12A, SKIL, DHX58, USP18, CTH, TAP1, CXCL10, MX2, NOS2, CD53, CD209, SP110, SPIB, ABCA1, OXCT1, SOD2, NR4A2, SIRT3, PAX8, TNFSF13, NRG4, PLAUR, ME1, AHCY, MECOM, PPARA, SORD, UPP1, ZBP1, MBL2, BATF2, PTGR1, PLAU, RNF186, CRY2, ACOT12, ACOT1

Caption: Cross-talk networks with Sirtuin Signaling Pathway. Cancer-related proteins have a dark blue shape outline. Sirtuin Signaling Pathway proteins have red edges. All DEGs encoding these proteins have adjusted p-value < 0.05 at |FC| > 1.5, except the telomere subset with |FC| > 1.2. Top hubs include Stat1 (44 downstream targets, 25 upstream targets), Ppara (42 downstream, 7 upstream), Tlr4 (25 downstream, 4 upstream), Ppargc1a (19 downstream, 11 upstream), Nos2 (14 downstream, 20 upstream), Pml (10 downstream, 4 upstream), and Cxcl10 (1 downstream, 17 upstream). These hubs account for 34.7% (243/700) of the edge connectivity.
Paper: Immunity Depletion, Telomere Imbalance, and Cancer-Associated Metabolism Pathway Aberrations in Intestinal Mucosa upon Short-Term Caloric Restriction. Evan Maestri, et al. Cancers (Basel). 2021 Jul;13(13):3180. PMC8267928, F6
Pathway figure: Immunity Depletion, Telomere Imbalance, and Cancer-Associated Metabolism Pathway Aberrations in Intestinal Mucosa upon Short-Term Caloric Restriction
